YhcF regulon
Lactobacillus acidophilus NCFM, RegPrecise 3

Biological process: Multidrug resistance; Multidrug efflux
Regulator family: GntR/Others
Regulator locus tag: LBA1189
Regulog: YhcF - Lactobacillaceae
Regulator type: Transcription factor
Size: 7 genes in 2 operons
Method: comparative genomics reconstruction; positions are relative to the first gene's start codon

Regulated operons:
Operon yhcF-yhcG-yhcI-yhcI2-yhcI3
  Site: ACTGTAATAGATAAATAATACAGT at -43 (score 6.6)
  yhcF (LBA1189): Transcriptional regulator, GntR family
  yhcG (LBA1188): ABC-type multidrug transport system, ATPase component
  yhcI (LBA1187): ABC-type multidrug transport system, permease component
  yhcI2 (LBA1186): ABC-type multidrug transport system, permease component
  yhcI3 (LBA1184): ABC-type multidrug transport system, permease component
Operon ytsC-ytsB
  Site: AGTGTATTAATTAAATAATACAGT at -59 (score 6.3)
  ytsC (LBA1680): Putative antimicrobial peptide ABC exporter, ATP-binding subunit
  ytsB (LBA1679): ABC-type antimicrobial peptide transport system, permease component
